ech hydrogenase subunit F
KEGG ortholog K14091
Symbol: echF

## Functional classification
- KEGG Orthology (KO) > Not Included in Pathway or Brite > Unclassified: metabolism > Energy metabolism

## Cross-references
- COG: COG1143

## References
- Meuer J et al. Purification and catalytic properties of Ech hydrogenase from Methanosarcina barkeri. Eur J Biochem 265:325-35 (1999) PMID:10491189
